A human disease entry

Genes
  CYB5R3 (cytochrome b5 reductase 3)
  (alpha) HBA1 (hemoglobin subunit alpha 1)
  (beta) HBB (hemoglobin subunit beta)
  (METAG) CYB5A (cytochrome b5 type A)

Pathways
  Amino sugar and nucleotide sugar metabolism (hsa00520)

Drugs
  Methylene blue

The disease described above: Methemoglobinemia
KEGG disease H00235
Category: Hematologic disease

Hereditary methemoglobinemia is an autosomal recessive disorder characterized by NADH-cytochrome b5 reductase deficiency.

Subgroups
  Methemoglobinemia due to deficiency of methemoglobin reductase
  Methemoglobinemia, alpha type
  Methemoglobinemia, beta type
  Methemoglobinemia and ambiguous genitalia (METAG)

Classification
  Human diseases in ICD-11 classification > 03 Diseases of the blood or blood-forming organs > Anaemias or other erythrocyte disorders > 3A91  Congenital methaemoglobinaemia
  Human diseases in ICD-11 classification > 03 Diseases of the blood or blood-forming organs > Anaemias or other erythrocyte disorders > 3A92  Hereditary methaemoglobinaemia

Cross-references
  ICD-11: 3A91 3A92
  MeSH: C537841 C564192
  OMIM: 250800 617971 617973 250790

References
  Percy MJ and Lappin TR. Recessive congenital methaemoglobinaemia: cytochrome b(5) reductase deficiency. Br J Haematol 141:298-308 (2008) doi:10.1111/j.1365-2141.2008.07017.x
  Ewenczyk C et al. Recessive hereditary methaemoglobinaemia, type II: delineation of the clinical spectrum. Brain 131:760-1 (2008) doi:10.1093/brain/awm337
  Kobayashi Y et al. Serine-proline replacement at residue 127 of NADH-cytochrome b5 reductase causes hereditary methemoglobinemia, generalized type. Blood 75:1408-13 (1990) PMID:2107882
  GERALD PS and EFRON ML. Chemical studies of several varieties of Hb M. Proc Natl Acad Sci U S A 47:1758-67 (1961) PMID:13897827 [alpha, beta type]
  Giordano SJ et al. A splicing mutation in the cytochrome b5 gene from a patient with congenital methemoglobinemia and pseudohermaphrodism. Hum Genet 93:568-70 (1994) PMID:8168836 [METAG]
